A KEGG ortholog group

## Functional classification
KEGG Orthology (KO) > Brite Hierarchies > Protein families: genetic information processing > Transcription factors
Transcription factors > Eukaryotic type > Basic leucine zipper (bZIP) > AP-1(-like) components, Maf

The ortholog described above: transcription factor MAFF/G/K
KEGG ortholog K09037
Symbol: MAFF_G_K

## Genes in model organisms
Homo sapiens (human): MAFF, MAFG, MAFK
Mus musculus (house mouse): Maff, Mafg, Mafk
Drosophila melanogaster (fruit fly): maf-S
Rattus norvegicus (rat): Mafk, Maff, Mafg
Danio rerio (zebrafish): maff, mafgb, mafk, mafga

## References
Toki T et al. Human small Maf proteins form heterodimers with CNC family transcription factors and recognize the NF-E2 motif. Oncogene 14:1901-10 (1997) PMID:9150357
Kimura T et al. Molecular cloning of a human MafF homologue, which specifically binds to the oxytocin receptor gene in term myometrium. Biochem Biophys Res Commun 264:86-92 (1999) doi:10.1006/bbrc.1999.1487
